N-Glycan biosynthesis

ModelSEED model template for human. Each reaction is followed by the functional roles that bring it into a model.

H2O + Dolichyl beta-D-glucosyl phosphate => H+ + beta-D-Glucose + Dolichyl phosphate (rxn15104; gapfilling)
H2O + Dolichyl phosphate <=> Phosphate + Dolichol (rxn05912; conditional)
CTP + Dolichol <=> H+ + CDP + Dolichyl phosphate (rxn05920; conditional)
  requires: dolichol kinase (EC 2.7.1.108)
GDP-mannose + Dolichyl phosphate <=> GDP + Dolichyl phosphate D-mannose (rxn05918; conditional)
Dolichyl phosphate D-mannose + (GlcNAc)2(Man)5(PP-Dol)1 <=> Dolichyl phosphate + (GlcNAc)2(Man)6(PP-Dol)1 (rxn31499; gapfilling)
Dolichyl phosphate D-mannose + (GlcNAc)2(Man)6(PP-Dol)1 <=> Dolichyl phosphate + (GlcNAc)2(Man)7(PP-Dol)1 (rxn31500; gapfilling)
H2O + Dolichyl beta-D-glucosyl phosphate => H+ + Dolichyl phosphate + alpha-D-Glucose (rxn15105; gapfilling)
GDP-mannose + (GlcNAc)2(Man)1(PP-Dol)1 <=> GDP + (GlcNAc)2(Man)2(PP-Dol)1 (rxn31488; gapfilling)
4 H2O + (GlcNAc)2(Man)9(Asn)1 <=> 4 D-Mannose + (GlcNAc)2(Man)5(Asn)1 (rxn31491; gapfilling)
UDP-N-acetylglucosamine + (GlcNAc)2(Man)5(Asn)1 <=> UDP + (GlcNAc)3(Man)5(Asn)1 (rxn31492; gapfilling)
2 H2O + (GlcNAc)3(Man)5(Asn)1 <=> 2 D-Mannose + (GlcNAc)3(Man)3(Asn)1 (rxn31493; gapfilling)
GDP-mannose + (GlcNAc)2(Man)4(PP-Dol)1 <=> GDP + (GlcNAc)2(Man)5(PP-Dol)1 (rxn31715; gapfilling)
Protein asparagine + (Glc)3(GlcNAc)2(Man)9(PP-Dol)1 <=> Dolichyl diphosphate + (Glc)3(GlcNAc)2(Man)9(Asn)1 (rxn31489; gapfilling)
Dolichyl phosphate D-mannose + (GlcNAc)2(Man)8(PP-Dol)1 <=> Dolichyl phosphate + (GlcNAc)2(Man)9(PP-Dol)1 (rxn31501; gapfilling)
(GlcNAc)2(Man)9(PP-Dol)1 + Dolichyl D-glucosyl phosphate <=> Dolichyl phosphate + (Glc)1(GlcNAc)2(Man)9(PP-Dol)1 (rxn31502; gapfilling)
(Glc)1(GlcNAc)2(Man)9(PP-Dol)1 + Dolichyl D-glucosyl phosphate <=> Dolichyl phosphate + (Glc)2(GlcNAc)2(Man)9(PP-Dol)1 (rxn31503; gapfilling)
(Glc)2(GlcNAc)2(Man)9(PP-Dol)1 + Dolichyl D-glucosyl phosphate <=> Dolichyl phosphate + (Glc)3(GlcNAc)2(Man)9(PP-Dol)1 (rxn31504; gapfilling)